MNXR165606: polygalacturonate 4-alpha-galacturonosyltransferase

Reaction: [(1->4)-alpha-D-galacturonosyl](n) (MNXM1088916) + UDP-alpha-D-galacturonate (MNXM1092) = [(1->4)-alpha-D-galacturonosyl](n+1) (MNXM1088917) + UDP (MNXM1102128)
Not balanced or not checked.
Compounds:
- [(1->4)-alpha-D-galacturonosyl](n) (MNXM1088916; rheaP:14570)
- UDP-alpha-D-galacturonate (MNXM1092; chebi:57635), C15H19N2O18P2, charge -3, SMILES O=C1C=CN([C@@H]2O[C@H](COP(=O)([O-])OP(=O)([O-])O[C@H]3O[C@H](C(=O)[O-])[C@H](O)[C@H](O)[C@H]3O)[C@@H](O)[C@H]2O)C(=O)N1
- [(1->4)-alpha-D-galacturonosyl](n+1) (MNXM1088917; rheaP:14571)
- UDP (MNXM1102128; chebi:58223), C9H11N2O12P2, charge -3, SMILES O=C1C=CN([C@@H]2O[C@H](COP(=O)([O-])OP(=O)([O-])[O-])[C@@H](O)[C@H]2O)C(=O)N1
EC numbers: 2.4.1.43 (polygalacturonate 4-alpha-galacturonosyltransferase)

The same reaction in each source database:
- Rhea 13573: [(1->4)-alpha-D-galacturonosyl](n) + UDP-alpha-D-galacturonate = [(1->4)-alpha-D-galacturonosyl](n+1) + UDP + H(+)
